# KMT2E
Type: protein
Organism: Homo sapiens
Identifier: Q8IZD2
Protein name: Histone reader KMT2E

Targets:
KMT2E up-regulates the activity of NCR2 by binding. PMID 23958951
KMT2E up-regulates the activity of RARA by binding. PMID 21205756